Mtp (Microsomal triacylglycerol transfer protein, Q9VIH3), Drosophila melanogaster
============================================================

Lipid metabolism enzyme curated in SwissLipids (SLP:000000412). Curated reactions: 2.

- 1,2-diacyl-sn-glycero-3-phosphocholine => 1,2-diacyl-sn-glycero-3-phosphocholine [RHEA:38572]
- 1,2-diacyl-sn-glycero-3-phosphoethanolamine => 1,2-diacyl-sn-glycero-3-phosphoethanolamine [RHEA:38896]